Caption: The independent TAG synthesis pathway from fatty acids through PDAT enzyme. The first square show the results of comparison 1 (C1: S1 vs. S2) and second and third squares show comparison 2 (C2: S1 vs. S3) and comparison 3 (C3: S2 vs. S3) respectively. For differential compounds, boxes in green represent up-regulated genes in each comparison and boxes in white represent no significant change
Paper: Meta-analysis of transcriptome reveals key genes relating to oil quality in olive. AliAkbar Asadi, et al. BMC Genomics. 2023;24(S1):566. PMC10517554, F5
Pathway figure: Independent TAG synthesis pathway from fatty acids through PDAT enzyme
